Olfr553 (MGI:MGI:3030387)
Organism: Mus musculus
Type: Gene Ontology causal activity model

Annotated activities:
- Or52m2 acts causally upstream of or within G protein-coupled receptor signaling pathway [sequence alignment: PMID 14611657]
- Or52m2 acts causally upstream of or within sensory perception of smell [sequence alignment: PMID 14611657]
- Or52m2 has olfactory receptor activity [sequence alignment: PMID 14611657]
Other statements:
- Or52m2 (located in membrane) [sequence alignment: PMID 14611657]